EC 3.1.3.4: phosphatidate phosphatase (BRENDA) (part 13 of 14)
Reaction: a 1,2-diacylglycerol 3-phosphate + H2O = a 1,2-diacyl-sn-glycerol + phosphate

Application:
- LPP1 overexpression markedly reduces platelet-derived growth factor-induced activation of p42/p44 mitogen-activated protein kinase. This occurs via a mechanism that involves the LPP1-induced down-regulation of typical protein kinase C isoform(s), which are normally required for platelet-derived growth factor-induced activation of p42/p44 mitogen-activated protein kinase and migration; Mus musculus [Long 2006]
- fibroblasts that overexpress LPP1 enter S-phase at approximately the same time as vector control cells; Mus musculus [Morris 2006]
- fibroblasts that overexpress LPP3 enter S-phase at approximately the same time as vector control cells; Rattus norvegicus [Morris 2006]
- increasing LPP2 activity causes premature entry into S-phase, premature cyclin A expression and decreased rates of proliferation at high passage and accumulation in G2/M. Cells transduced with LPP2 activate the G2/M checkpoint and show characteristics of senescence at high passage; Homo sapiens [Morris 2006]
- analysis (radiolabeled and fluorescent lipid substrates for the detection, quantitation and analysis of the enzymatic activities of the LPPs measured using intact or broken cell preparations as the source of enzyme); Mus musculus, Homo sapiens, Rattus norvegicus [McDermott 2006]
- drug development (the PAP1 colorimetric assay with pure enzyme and a water-soluble phosphatidate substrate is applicability to a 96-well format, which may facilitate a large-scale screen of PAP1 inhibitors (or activators)); Saccharomyces cerevisiae [Havriluk 2008]
- medicine (LPP1 overexpressing fibroblasts show a severe inhibition of lyso-phosphatidic acid-induced migration in a wound healing assay. Intracellular actions of LPP1 play important functions in regulating lyso-phosphatidic acid-induced fibroblast migration through phospholipase D2, also controls platelet-derived growth factor-betabeta-induced phosphatidate formation); Rattus norvegicus [Pilquil 2006]
- medicine (LPP3 acts as an ecto-phosphatase that contributes to the equilibration between FTY720 and FTY720-P in vivo); Mus musculus, Homo sapiens [Mechtcheriakova 2007]
- medicine (loss of PAP activity contributes to fatty liver dystrophy phenotype. Insulin and epinephrine control lipin primarily by changing localization rather than intrinsic PAP activity); Mus musculus [Harris 2007]

Names used:
- cf. EC 3.1.1.34; Saccharomyces cerevisiae [Carman 2007]
- cf. EC 3.1.3.B2; Homo sapiens [Takeuchi 2007]
- cf. EC 3.1.3.B2, the enzyme is a member of the lipid phosphate phosphatase superfamily; Saccharomyces cerevisiae [Oshiro 2003]
- plastidic PAPs in Arabidopsis belong to a distinct lipid phosphate phosphatase LPP subfamily with prokaryotic origin; Arabidopsis thaliana [Nakamura 2007]
- the enzyme belongs to the DXDX(T/V) phosphatase family; Saccharomyces cerevisiae [Kim 2007]
- the enzyme belongs to the group of lipid phosphate phosphatases; Bos taurus [Pasquare 2008]
- the enzyme belongs to the lipid phosphate phosphatase family; Drosophila melanogaster, Mus musculus, Homo sapiens, Rattus norvegicus [Pyne 2004]
- the enzyme belongs to the lipin family; Mus musculus, Homo sapiens, Rattus norvegicus, Saccharomyces cerevisiae [Reue 2008]
- the enzyme belongs to the type 2 phosphatidic acid phosphatase superfamily; Parageobacillus toebii [Zhang 2008a]
- the enzyme is a member of the lipin family; Mus musculus [Gropler 2009]
- 3-sn-phosphatidate phosphohydrolase; Saccharomyces cerevisiae, Mus musculus, Homo sapiens [Han 2007, Carman 2006, Carman 2009a, Havriluk 2008, Carman 2009b]
- APP1; Saccharomyces cerevisiae, Yarrowia lipolytica [Carman 2019a, Hardman 2017]
- DGPP phosphatase; Saccharomyces cerevisiae [Han 2004]
- diacylglycerol diphosphate phosphatase; Saccharomyces cerevisiae [Han 2004]
- diacylglycerol pyrophosphate phosphatase; Saccharomyces cerevisiae [Han 2004]
- DPP1; Saccharomyces cerevisiae [Han 2004, Carman 2019a]
- Dpp1p; Saccharomyces cerevisiae [Carman 2006]
- DPPL1; Homo sapiens [Takeuchi 2007]
- DPPL2; Homo sapiens [Takeuchi 2007]
- Dri-42 (i.e. LPP-3); Rattus norvegicus [Brindley 2004]
- Dri42 (i.e. isozyme LPP3); Rattus norvegicus [Pyne 2004]
- EtLPP1; Eimeria tenella [Guo 2015]
- EtLPP2; Eimeria tenella [Guo 2015]
- EtLPP3; Eimeria tenella [Guo 2015]
- Ippalpha; Streptomyces coelicolor [Comba 2013]
- Ippbeta; Streptomyces coelicolor [Comba 2013]
- Laza; Drosophila melanogaster [Kwon 2006]
- Lazaro phosphatidic acid phosphatase; Drosophila melanogaster [Kwon 2006]
- lipid phosphate phosphatase; Homo sapiens, Mus musculus, Rattus norvegicus, Canis lupus familiaris, Drosophila melanogaster, Arabidopsis thaliana, Saccharomyces cerevisiae, Cricetulus griseus, Cavia porcellus [Long 2005, Long 2006, Pyne 2005, Burnett 2004, Brindley 2004, Sun 2005, Pyne 2004, Nakamura 2007, Carman 2007, Long 2008, Pyne 2009, Brindley 2009b, Renault 2010, Paradis 2011]
- lipid phosphate phosphatase 1; Homo sapiens [Kai 2006]
- lipid phosphate phosphatase 3; Mus musculus, Homo sapiens [Mechtcheriakova 2007, Kai 2006, Humtsoe 2010, Busnelli 2018, Touat-Hamici 2016, Federico 2018]
- lipid phosphate phosphatase-1; Mus musculus, Rattus norvegicus, Homo sapiens [Zhang 2000, Long 2006, Yue 2004, Pilquil 2006, Brindley 2009b]
- lipid phosphate phosphatase-2; Homo sapiens, Mus musculus, Rattus norvegicus [Morris 2006, Brindley 2009b]
- lipid phosphate phosphatase-3; Mus musculus, Homo sapiens, Rattus norvegicus [Brindley 2009b, Chatterjee 2011]
- lipid phosphate phosphatase-related protein; Drosophila melanogaster, Mus musculus, Rattus norvegicus [Brindley 2004]
- lipid phosphate phosphatase-related protein type 1; Homo sapiens [Brindley 2004]
- lipid phosphate phosphatase-related protein type 2; Homo sapiens [Brindley 2004]
- lipid phosphate phosphatase-related protein type 3; Homo sapiens [Brindley 2004]
- lipid phosphate phosphatase-related protein type 4; Homo sapiens [Brindley 2004]
- lipid phosphate phosphohydrolase; Drosophila melanogaster, Mus musculus, Homo sapiens [Garcia-Murillas 2006, Mechtcheriakova 2007]
- lipidphosphatase-related protein 1; Homo sapiens [Sigal 2007]
- lipin; Homo sapiens, Mus musculus, Caenorhabditis elegans, Saccharomyces cerevisiae, Arabidopsis thaliana, Drosophila melanogaster [Han 2006, Carman 2009a, Golden 2009, Nakamura 2009, Siniossoglou 2009, Karanasios 2010, Wang 2019, Carman 2009b, Carman 2019a]
- lipin 1; Mus musculus, Saccharomyces cerevisiae, Homo sapiens, Rattus norvegicus [Harris 2007, Kim 2007, Grimsey 2008, Ong 2008, Ishimoto 2009, Han 2010, Kim 2010, Siniossoglou 2009, Bou Khalil 2010]
- lipin 1beta; Homo sapiens [Mlinar 2008]
- lipin 2; Mus musculus [Grimsey 2008, Han 2010]
- lipin 3; Mus musculus [Han 2010]
- lipin Pah1p/Smp2p; Saccharomyces cerevisiae [O'Hara 2006]
- lipin-1; Mus musculus, Saccharomyces cerevisiae, Homo sapiens, Rattus norvegicus, Caenorhabditis elegans [Donkor 2007, Ryu 2009, Gropler 2009, Reue 2008, Bou Khalil 2009, Higashida 2008, Brindley 2009a, Donkor 2009, Gorjanacz 2009, Zhang 2008b, Reue 2009, Liu 2009, Kok 2014]
- lipin-1alpha; Mus musculus [Peterfy 2010]
- lipin-1alpha (isoform); Mus musculus, Homo sapiens, Rattus norvegicus [Bou Khalil 2010]
- lipin-1beta (isoform); Mus musculus, Homo sapiens, Rattus norvegicus [Bou Khalil 2010]
- lipin-1gamma (isoform); Mus musculus, Homo sapiens, Rattus norvegicus [Bou Khalil 2010, Wang 2011]
- lipin-2; Mus musculus, Homo sapiens, Rattus norvegicus, Saccharomyces cerevisiae [Donkor 2007, Gropler 2009, Reue 2008, Brindley 2009a, Donkor 2009, Reue 2009, Liu 2009]
- lipin-3; Mus musculus, Homo sapiens, Rattus norvegicus, Saccharomyces cerevisiae [Donkor 2007, Reue 2008, Brindley 2009a, Reue 2009, Liu 2009]
- Lipin1; Mus musculus, Sus scrofa, Homo sapiens [Gowri 2007, Wang 2010, Mingorance 2018]
- lipin1alpha; Mus musculus [Koh 2008]
- lipin1beta; Mus musculus [Koh 2008, Ren 2010]
- LLP1; Saccharomyces cerevisiae [Carman 2007]
- LLP2; Mus musculus [Long 2008]
- LPIN1; Homo sapiens, Mus musculus, Rattus norvegicus [Ong 2008, Bou Khalil 2010]
- LPP; Homo sapiens, Mus musculus, Rattus norvegicus, Canis lupus familiaris, Drosophila melanogaster, Arabidopsis thaliana [Long 2005, Long 2006, Pyne 2005, Burnett 2004, Brindley 2004, Sun 2005, Garcia-Murillas 2006, Pyne 2004, Nakamura 2007, Brindley 2009a, Brindley 2009b, Renault 2010]
- LPP-1; Mus musculus [Zhang 2000, Yue 2004]
- LPP1; Mus musculus, Homo sapiens, Rattus norvegicus, Cavia porcellus, Saccharomyces cerevisiae, Yarrowia lipolytica [Long 2006, Mechtcheriakova 2007, Kai 2006, Pilquil 2006, Morris 2006, Sigal 2007, McDermott 2006, Long 2008, Brindley 2009a, Pyne 2009, Brindley 2009b, Humtsoe 2010, Carman 2019a, Hardman 2017]
- LPP1-encoded lipid phosphatase; Saccharomyces cerevisiae [Furneisen 2000]
- Lpp1p; Saccharomyces cerevisiae [Carman 2006]
- LPP2; Homo sapiens, Cricetulus griseus, Mus musculus, Rattus norvegicus, Arabidopsis thaliana [Mechtcheriakova 2007, Morris 2006, Sigal 2007, McDermott 2006, Long 2008, Brindley 2009a, Pyne 2009, Brindley 2009b, Humtsoe 2010, Paradis 2011]
- LPP3; Mus musculus, Homo sapiens, Rattus norvegicus, Cricetulus griseus, Arabidopsis thaliana [Mechtcheriakova 2007, Kai 2006, Morris 2006, Sigal 2007, McDermott 2006, Long 2008, Pyne 2009, Brindley 2009b, Humtsoe 2010, Liu 2009, Chatterjee 2011, Paradis 2011, Busnelli 2018, Touat-Hamici 2016, Federico 2018]
- LPPR2; Homo sapiens [Brindley 2004]
- LPR; Drosophila melanogaster, Mus musculus, Rattus norvegicus [Brindley 2004]
- LPR-1; Homo sapiens [Brindley 2004]
- LPR-2; Homo sapiens [Brindley 2004]
- LPR-3; Homo sapiens [Brindley 2004]
- LPR-4; Homo sapiens [Brindley 2004]
- LPR1; Homo sapiens [Sigal 2007]
- Mg2+-dependent PA1 phosphatase; Saccharomyces cerevisiae [Havriluk 2008]
- Mg2+-dependent phosphatidate phosphatase; Saccharomyces cerevisiae, Mus musculus, Homo sapiens [O'Hara 2006, Havriluk 2008, Donkor 2009, Siniossoglou 2009]
- Mg2+-dependent phosphatidic acid phosphatase; Mus musculus [Harris 2007, Kim 2010]
- PA phosphatase; Saccharomyces cerevisiae, Homo sapiens, Mus musculus, Drosophila melanogaster, Yarrowia lipolytica [Carman 1997, Han 2006, O'Hara 2006, Carman 2007, Carman 2009a, Fakas 2011, Karanasios 2010, Wang 2019, Carman 2019a, Carman 2019b, Hardman 2018]
- PA-P; Homo sapiens [Albert 2008]
- PA-PSP; Homo sapiens [Theofilopoulos 2008]
- PA2 phosphatase; Saccharomyces cerevisiae [Carman 2009b]
- PAH; Homo sapiens, Saccharomyces cerevisiae [Han 2006]
- pah1; Saccharomyces cerevisiae, Arabidopsis thaliana, Candida albicans, Yarrowia lipolytica [Havriluk 2008, Nakamura 2009, Carman 2018, Mu 2019, Jin 2015, Carman 2009b, Han 2017, Park 2017, Carman 2019a, Carman 2019b, Hardman 2017]
- pah1 (isoform); Arabidopsis thaliana [Eastmond 2011, Craddock 2015]
- Pah1p; Saccharomyces cerevisiae [O'Hara 2006, Carman 2006, Reue 2008, Nakamura 2009, Siniossoglou 2009, Karanasios 2010, Choi 2012, Jin 2015]
- Pah1p/Smp2p; Saccharomyces cerevisiae [Siniossoglou 2009]
- PAH2; Arabidopsis thaliana, Tetrahymena thermophila [Nakamura 2009, Pillai 2017]
- PAH2 (isoform); Arabidopsis thaliana [Eastmond 2011, Craddock 2015]
- PAP; Mus musculus, Rattus norvegicus, Homo sapiens, Arabidopsis thaliana, Saccharomyces cerevisiae, Vigna unguiculata, Nicotiana benthamiana, Yarrowia lipolytica [Brindley 2004, Pasquare 2004, Takeuchi 2007, Harris 2007, Nakamura 2007, Carman 2009a, Franca 2008, Brindley 2009a, Donkor 2009, Kim 2010, Liu 2009, Nakamura 2009, Bou Khalil 2010, Wang 2011, Fakas 2011, Paradis 2011, Eastmond 2011, Carman 2018, Jin 2015, Han 2017, Park 2017, Nakano 2015, Mingorance 2018, Hardman 2017]
- PAP-1; Rattus norvegicus, Homo sapiens, Mus musculus [Nanjundan 2000, Elabbadi 2002, Burgdorf 2008, Grkovich 2006, Grkovich 2009, Gropler 2009, Reue 2008, Bou Khalil 2009, Han 2010]
- PAP-2; Rattus norvegicus, Homo sapiens [Nanjundan 2000, Burgdorf 2008]
- PAP-2b; Homo sapiens [Ishikawa 2000]
- PAP1; Mus musculus, Saccharomyces cerevisiae, Homo sapiens, Rattus norvegicus, Tetrahymena thermophila [Donkor 2007, Han 2007, Carman 2006, Grimsey 2008, Reue 2008, Havriluk 2008, Brindley 2009a, Siniossoglou 2009, Pillai 2017]
- PAP2; Saccharomyces cerevisiae, Bos taurus [Carman 2006, Pasquare 2008]
- PAP2-like protein; Parageobacillus toebii [Zhang 2008a]
- PAP2a; Homo sapiens [Ishida 2007]
- PAP2d; Homo sapiens [Sun 2005]
- PAP2L2; Parageobacillus toebii [Zhang 2008a]
- PAP3; Saccharomyces cerevisiae [Carman 2009b]
- PAPase; Rattus norvegicus [Nanjundan 2000]
- phosphatidate phosphatase; Homo sapiens, Mus musculus, Rattus norvegicus, Saccharomyces cerevisiae, Arabidopsis thaliana [Takeuchi 2007, Grimsey 2008, Brindley 2009a, Ishimoto 2009, Donkor 2009, Nakamura 2009]
- phosphatidate phosphatase type-1; Mus musculus, Saccharomyces cerevisiae [Donkor 2007]
- phosphatidate phosphatase-1; Mus musculus, Homo sapiens, Rattus norvegicus, Saccharomyces cerevisiae [Reue 2008, Bou Khalil 2009]
- phosphatidate phosphohydrolase; Rattus norvegicus, Mus musculus [Pasquare 2004, Gropler 2009]
- phosphatidic acid phosphatase; Mus musculus, Homo sapiens, Saccharomyces cerevisiae, Vigna unguiculata, Arabidopsis thaliana, Nicotiana benthamiana, Yarrowia lipolytica [Harris 2007, Albert 2008, Kim 2007, Ryu 2009, Carman 2009a, Franca 2008, Wang 2011, Ren 2010, Eastmond 2011, Jin 2015, Carman 2019b, Nakano 2015, Mingorance 2018, Hardman 2017, Hardman 2018]
- phosphatidic acid phosphatase 2a; Homo sapiens [Ishida 2007]
- phosphatidic acid phosphatase type 2; Homo sapiens [Sun 2005]
- phosphatidic acid phosphatase-1; Mus musculus, Homo sapiens [Zhang 2008b]
- phosphatidic acid phosphohydrolase; Mus musculus, Caenorhabditis elegans, Arabidopsis thaliana [Han 2010, Golden 2009, Liu 2009, Craddock 2015]
- phosphatidic acid phosphohydrolase 1; Mus musculus [Grkovich 2009]
- phosphatidic acid phosphohydrolase-1; Homo sapiens [Grkovich 2006]
- plasticity related gene 1; Homo sapiens [Brindley 2004]

References:
[Carman 1997] Carman, G.M. Phosphatidate phosphatases and diacylglycerol pyrophosphate phosphatases in Saccharomyces cerevisiae and Escherichia coli (1997), Biochim. Biophys. Acta, 1348, 45-55.
[Zhang 2000] Zhang, Q.X.; Pilquil, C.S.; Dewald, J.; Berthiaume, L.G.; Brindley, D.N. Identification of structurally important domains of lipid phosphate phosphatase-1: implications for its sites of action (2000), Biochem. J., 345, 181-184.
[Furneisen 2000] Furneisen, J.M.; Carman, G.M. Enzymological properties of the LPP1-encoded lipid phosphatase from Saccharomyces cerevisiae (2000), Biochim. Biophys. Acta, 1484, 71-82.
[Nanjundan 2000] Nanjundan, M.; Possmayer, F. Characterization of the pulmonary N-ethylmaleimide-insensitive phosphatidate phosphohydrolase (2000), Exp. Lung Res., 26, 361-381.
[Ishikawa 2000] Ishikawa, T.; Kai, M.; Wada, I.; Kanoh, H. Cell surface activities of the human type 2b phosphatidic acid phosphatase (2000), J. Biochem., 127, 645-651.
[Elabbadi 2002] Elabbadi, N.; Day, C.P.; Virden, R.; Yeaman, S.J. Regulation of phosphatidic acid phosphohydrolase 1 by fatty acids (2002), Lipids, 37, 69-73.
[Long 2005] Long, J.; Darroch, P.; Wan, K.F.; Kong, K.C.; Ktistakis, N.; Pyne, N.J.; Pyne, S. Regulation of cell survival by lipid phosphate phosphatases involves the modulation of intracellular phosphatidic acid and sphingosine 1-phosphate pools (2005), Biochem. J., 391, 25-32.
[Long 2006] Long, J.S.; Yokoyama, K.; Tigyi, G.; Pyne, N.J.; Pyne, S. Lipid phosphate phosphatase-1 regulates lysophosphatidic acid- and platelet-derived-growth-factor-induced cell migration (2006), Biochem. J., 394, 495-500.
[Pyne 2005] Pyne, S.; Long, J.S.; Ktistakis, N.T.; Pyne, N.J. Lipid phosphate phosphatases and lipid phosphate signalling (2005), Biochem. Soc. Trans., 33, 1370-1374.
[Burnett 2004] Burnett, C.; Makridou, P.; Hewlett, L.; Howard, K. Lipid phosphate phosphatases dimerise, but this interaction is not required for in vivo activity (2004), BMC Biochem., 5, 2.
[Yue 2004] Yue, J.; Yokoyama, K.; Balazs, L.; Baker, D.L.; Smalley, D.; Pilquil, C.; Brindley, D.N.; Tigyi, G. Mice with transgenic overexpression of lipid phosphate phosphatase-1 display multiple organotypic deficits without alteration in circulating lysophosphatidate level (2004), Cell. Signal., 16, 385-399.
[Han 2006] Han, G.S.; Wu, W.I.; Carman, G.M. The Saccharomyces cerevisiae lipin homologue is a Mg2+-dependent phosphatidate phosphatase enzyme (2006), J. Biol. Chem., 281, 9210-9218.
[Brindley 2004] Brindley, D.N. Lipid phosphate phosphatases and related proteins: signaling functions in development, cell division, and cancer (2004), J. Cell. Biochem., 92, 900-912.
[Pasquare 2004] Pasquare, S.J.; Salvador, G.A.; Giusto, N.M. Phospholipase D and phosphatidate phosphohydrolase activities in rat cerebellum during aging (2004), Lipids, 39, 553-560.
[Sun 2005] Sun, L.; Gu, S.; Sun, Y.; Zheng, D.; Wu, Q.; Li, X.; Dai, J.; Ji, C.; Xie, Y.; Mao, Y. Cloning and characterization of a novel human phosphatidic acid phosphatase type 2, PAP2d, with two different transcripts PAP2d_v1 and PAP2d_v2 (2005), Mol. Cell. Biochem., 272, 91-96.
[Garcia-Murillas 2006] Garcia-Murillas, I.; Pettitt, T.; Macdonald, E.; Okkenhaug, H.; Georgiev, P.; Trivedi, D.; Hassan, B.; Wakelam, M.; Raghu, P. Iazaro encodes a lipid phosphate phosphohydrolase that regulates phosphatidylinositol turnover during Drosophila phototransduction (2006), Neuron, 49, 533-546.
[Pyne 2004] Pyne, S.; Kong, K.C.; Darroch, P.I. Lysophosphatidic acid and sphingosine 1-phosphate biology: the role of lipid phosphate phosphatases (2004), Semin. Cell Dev. Biol., 15, 491-501.
[Burgdorf 2008] Burgdorf, C.; Prey, A.; Richardt, G.; Kurz, T. A HPLC-fluorescence detection method for determination of phosphatidic acid phosphohydrolase activity: application in human myocardium (2008), Anal. Biochem., 374, 291-297.
[Ishida 2007] Ishida, T.; Iwai, A.; Hijikata, M.; Shimotohno, K. The expression of phosphatidic acid phosphatase 2a, which hydrolyzes lipids to generate diacylglycerol, is regulated by p73, a member of the p53 family (2007), Biochem. Biophys. Res. Commun., 353, 74-79.
[Oshiro 2003] Oshiro, J.; Han, G.S.; Carman, G.M. Diacylglycerol pyrophosphate phosphatase in Saccharomyces cerevisiae (2003), Biochim. Biophys. Acta, 1635, 1-9.
[Kwon 2006] Kwon, Y.; Montell, C. Dependence on the Lazaro phosphatidic acid phosphatase for the maximum light response (2006), Curr. Biol., 16, 723-729.
[Gowri 2007] Gowri, P.M.; Sengupta, S.; Bertera, S.; Katzenellenbogen, B.S. Lipin1 regulation by estrogen in uterus and liver: implications for diabetes and fertility (2007), Endocrinology, 148, 3685-3693.
[Mechtcheriakova 2007] Mechtcheriakova, D.; Wlachos, A.; Sobanov, J.; Bornancin, F.; Zlabinger, G.; Baumruker, T.; Billich, A. FTY720-phosphate is dephosphorylated by lipid phosphate phosphatase 3 (2007), FEBS Lett., 581, 3063-3068.
[Takeuchi 2007] Takeuchi, M.; Harigai, M.; Momohara, S.; Ball, E.; Abe, J.; Furuichi, K.; Kamatani, N. Cloning and characterization of DPPL1 and DPPL2, representatives of a novel type of mammalian phosphatidate phosphatase (2007), Gene, 399, 174-180.
[Kai 2006] Kai, M.; Sakane, F.; Jia, Y.; Imai, S.; Yasuda, S.; Kanoh, H. Lipid phosphate phosphatases 1 and 3 are localized in distinct lipid rafts (2006), J. Biochem., 140, 677-686.
[Han 2004] Han, G.S.; Johnston, C.N.; Carman, G.M. Vacuole membrane topography of the DPP1-encoded diacylglycerol pyrophosphate phosphatase catalytic site from Saccharomyces cerevisiae (2004), J. Biol. Chem., 279, 5338-5345.
[Grkovich 2006] Grkovich, A.; Johnson, C.A.; Buczynski, M.W.; Dennis, E.A. Lipopolysaccharide-induced cyclooxygenase-2 expression in human U937 macrophages is phosphatidic acid phosphohydrolase-1-dependent (2006), J. Biol. Chem., 281, 32978-32987.
[O'Hara 2006] O'Hara, L.; Han, G.S.; Peak-Chew, S.; Grimsey, N.; Carman, G.M.; Siniossoglou, S. Control of phospholipid synthesis by phosphorylation of the yeast lipin Pah1p/Smp2p Mg2+-dependent phosphatidate phosphatase (2006), J. Biol. Chem., 281, 34537-34548.
[Pilquil 2006] Pilquil, C.; Dewald, J.; Cherney, A.; Gorshkova, I.; Tigyi, G.; English, D.; Natarajan, V.; Brindley, D.N. Lipid phosphate phosphatase-1 regulates lysophosphatidate-induced fibroblast migration by controlling phospholipase D2-dependent phosphatidate generation (2006), J. Biol. Chem., 281, 38418-38429.
[Morris 2006] Morris, K.E.; Schang, L.M.; Brindley, D.N. Lipid phosphate phosphatase-2 activity regulates S-phase entry of the cell cycle in Rat2 fibroblasts (2006), J. Biol. Chem., 281, 9297-9306.
[Harris 2007] Harris, T.E.; Huffman, T.A.; Chi, A.; Shabanowitz, J.; Hunt, D.F.; Kumar, A.; Lawrence, J.C. Insulin controls subcellular localization and multisite phosphorylation of the phosphatidic acid phosphatase, lipin 1 (2007), J. Biol. Chem., 282, 277-286.
[Nakamura 2007] Nakamura, Y.; Tsuchiya, M.; Ohta, H. Plastidic phosphatidic acid phosphatases identified in a distinct subfamily of lipid phosphate phosphatases with prokaryotic origin (2007), J. Biol. Chem., 282, 29013-29021.
[Donkor 2007] Donkor, J.; Sariahmetoglu, M.; Dewald, J.; Brindley, D.N.; Reue, K. Three mammalian lipins act as phosphatidate phosphatases with distinct tissue expression patterns (2007), J. Biol. Chem., 282, 3450-3457.
[Han 2007] Han, G.S.; Siniossoglou, S.; Carman, G.M. The cellular functions of the yeast lipin homolog PAH1p are dependent on its phosphatidate phosphatase activity (2007), J. Biol. Chem., 282, 37026-37035.
[Sigal 2007] Sigal, Y.J.; Quintero, O.A.; Cheney, R.E.; Morris, A.J. Cdc42 and ARP2/3-independent regulation of filopodia by an integral membrane lipid-phosphatase-related protein (2007), J. Cell Sci., 120, 340-352.
[Albert 2008] Albert, D.; Pergola, C.; Koeberle, A.; Dodt, G.; Steinhilber, D.; Werz, O. The role of diacylglyceride generation by phospholipase D and phosphatidic acid phosphatase in the activation of 5-lipoxygenase in polymorphonuclear leukocytes (2008), J. Leukoc. Biol., 83, 1019-1027.
[McDermott 2006] McDermott, M.I.; Sigal, Y.J.; Crump, J.S.; Morris, A.J. Enzymatic analysis of lipid phosphate phosphatases (2006), Methods, 39, 169-179.
[Carman 2007] Carman, G.M.; Wu, W.I. Lipid phosphate phosphatases from Saccharomyces cerevisiae (2007), Methods Enzymol., 434, 305-315.
[Kim 2007] Kim, Y.; Gentry, M.S.; Harris, T.E.; Wiley, S.E.; Lawrence, J.C.; Dixon, J.E. A conserved phosphatase cascade that regulates nuclear membrane biogenesis (2007), Proc. Natl. Acad. Sci. USA, 104, 6596-6601.
[Carman 2006] Carman, G.M.; Han, G.S. Roles of phosphatidate phosphatase enzymes in lipid metabolism (2006), Trends Biochem. Sci., 31, 694-699.
[Long 2008] Long, J.S.; Pyne, N.J.; Pyne, S. Lipid phosphate phosphatases form homo- and hetero-oligomers: catalytic competency, subcellular distribution and function (2008), Biochem. J., 411, 371-377.
[Theofilopoulos 2008] Theofilopoulos, S.; Lykidis, A.; Leondaritis, G.; Mangoura, D. Novel function of the human presqualene diphosphate phosphatase as a type II phosphatidate phosphatase in phosphatidylcholine and triacylglyceride biosynthesis pathways (2008), Biochim. Biophys. Acta, 1781, 731-742.
[Grkovich 2009] Grkovich, A.; Armando, A.; Quehenberger, O.; Dennis, E.A. TLR-4 mediated group IVA phospholipase A2 activation is phosphatidic acid phosphohydrolase 1 and protein kinase C dependent (2009), Biochim. Biophys. Acta, 1791, 975-982.
[Zhang 2008a] Zhang, Y.; Yang, Z.; Huang, X.; Peng, J.; Fei, X.; Gu, S.; Xie, Y.; Ji, C.; Mao, Y. Cloning, expression, and characterization of a thermostable PAP2L2, a new member of the type-2 phosphatidic acid phosphatase family from Geobacillus toebii T-85 (2008), Biosci. Biotechnol. Biochem., 72, 3134-3141.
[Ryu 2009] Ryu, D.; Oh, K.J.; Jo, H.Y.; Hedrick, S.; Kim, Y.N.; Hwang, Y.J.; Park, T.S.; Han, J.S.; Choi, C.S.; Montminy, M.; Koo, S.H. TORC2 regulates hepatic insulin signaling via a mammalian phosphatidic acid phosphatase, LIPIN1 (2009), Cell Metab., 9, 240-251.
[Grimsey 2008] Grimsey, N.; Han, G.S.; OHara, L.; Rochford, J.J.; Carman, G.M.; Siniossoglou, S. Temporal and spatial regulation of the phosphatidate phosphatases lipin 1 and 2 (2008), J. Biol. Chem., 283, 29166-29174.
[Carman 2009a] Carman, G.M.; Han, G. Phosphatidic acid phosphatase, a key enzyme in the regulation of lipid synthesis (2009), J. Biol. Chem., 284, 2593-2597.
[Gropler 2009] Gropler, M.C.; Harris, T.E.; Hall, A.M.; Wolins, N.E.; Gross, R.W.; Han, X.; Chen, Z.; Finck, B.N. Lipin 2 is a liver-enriched phosphatidate phosphohydrolase enzyme that is dynamically regulated by fasting and obesity in mice (2009), J. Biol. Chem., 284, 6763-6772.
[Reue 2008] Reue, K.; Brindley, D.N. Thematic Review Series: Glycerolipids. Multiple roles for lipins/phosphatidate phosphatase enzymes in lipid metabolism (2008), J. Lipid Res., 49, 2493-2503.
[Bou Khalil 2009] Bou Khalil, M.; Sundaram, M.; Zhang, H.Y.; Links, P.H.; Raven, J.F.; Manmontri, B.; Sariahmetoglu, M.; Tran, K.; Reue, K.; Brindley, D.N.; Yao, Z. The level and compartmentalization of phosphatidate phosphatase-1 (lipin-1) control the assembly and secretion of hepatic VLDL (2009), J. Lipid Res., 50, 47-58.
[Pasquare 2008] Pasquare, S.J.; Salvador, G.A.; Giusto, N.M. Involvement of lysophosphatidic acid, sphingosine 1-phosphate and ceramide 1-phosphate in the metabolization of phosphatidic acid by lipid phosphate phosphatases in bovine rod outer segments (2008), Neurochem. Res., 33, 1205-1215.
[Franca 2008] Franca, M.G.; Matos, A.R.; Darcy-Lameta, A.; Passaquet, C.; Lichtle, C.; Zuily-Fodil, Y.; Pham-Thi, A.T. Cloning and characterization of drought-stimulated phosphatidic acid phosphatase genes from Vigna unguiculata (2008), Plant Physiol. Biochem., 46, 1093-1100.
[Ong 2008] Ong, K.L.; Leung, R.Y.; Wong, L.Y.; Cherny, S.S.; Sham, P.C.; Lam, T.H.; Lam, K.S.; Cheung, B.M. Association of a polymorphism in the lipin 1 gene with systolic blood pressure in men (2008), Am. J. Hypertens., 21, 539-545.
[Havriluk 2008] Havriluk, T.; Lozy, F.; Siniossoglou, S.; Carman, G. Colorimetric determination of pure Mg2+-dependent phosphatidate phosphatase activity (2008), Anal. Biochem., 373, 392-394.
[Higashida 2008] Higashida, K.; Higuchi, M.; Terada, S. Potential role of lipin-1 in exercise-induced mitochondrial biogenesis (2008), Biochem. Biophys. Res. Commun., 374, 587-591.
[Brindley 2009a] Brindley, D.N.; Pilquil, C.; Sariahmetoglu, M.; Reue, K. Phosphatidate degradation: phosphatidate phosphatases (lipins) and lipid phosphate phosphatases (2009), Biochim. Biophys. Acta, 1791, 956-961.
[Pyne 2009] Pyne, S.; Lee, S.C.; Long, J.; Pyne, N.J. Role of sphingosine kinases and lipid phosphate phosphatases in regulating spatial sphingosine 1-phosphate signalling in health and disease (2009), Cell. Signal., 21, 14-21.
[Mlinar 2008] Mlinar, B.; Pfeifer, M.; Vrtacnik-Bokal, E.; Jensterle, M.; Marc, J. Decreased lipin 1 beta expression in visceral adipose tissue is associated with insulin resistance in polycystic ovary syndrome (2008), Eur. J. Endocrinol., 159, 833-839.
[Koh 2008] Koh, Y.K.; Lee, M.Y.; Kim, J.W.; Kim, M.; Moon, J.S.; Lee, Y.J.; Ahn, Y.H.; Kim, K.S. Lipin1 is a key factor for the maturation and maintenance of adipocytes in the regulatory network with CCAAT/enhancer-binding protein alpha and peroxisome proliferator-activated receptor gamma 2 (2008), J. Biol. Chem., 283, 34896-34906.
[Ishimoto 2009] Ishimoto, K.; Nakamura, H.; Tachibana, K.; Yamasaki, D.; Ota, A.; Hirano, K.; Tanaka, T.; Hamakubo, T.; Sakai, J.; Kodama, T.; Doi, T. Sterol-mediated regulation of human lipin 1 gene expression in hepatoblastoma cells (2009), J. Biol. Chem., 284, 22195-22205.
[Donkor 2009] Donkor, J.; Zhang, P.; Wong, S.; OLoughlin, L.; Dewald, J.; Kok, B.P.; Brindley, D.N.; Reue, K. A conserved serine residue is required for the phosphatidate phosphatase activity but not the transcriptional coactivator functions of lipin-1 and lipin-2 (2009), J. Biol. Chem., 284, 29968-29978.
[Han 2010] Han, G.S.; Carman, G.M. Characterization of the human LPIN1-encoded phosphatidate phosphatase isoforms (2010), J. Biol. Chem., 285, 14628-14638.
[Peterfy 2010] Peterfy, M.; Harris, T.E.; Fujita, N.; Reue, K. Insulin-stimulated interaction with 14-3-3 promotes cytoplasmic localization of lipin-1 in adipocytes (2010), J. Biol. Chem., 285, 3857-3864.
[Gorjanacz 2009] Gorjanacz, M.; Mattaj, I.W. Lipin is required for efficient breakdown of the nuclear envelope in Caenorhabditis elegans (2009), J. Cell Sci., 122, 1963-1969.
[Golden 2009] Golden, A.; Liu, J.; Cohen-Fix, O. Inactivation of the C. elegans lipin homolog leads to ER disorganization and to defects in the breakdown and reassembly of the nuclear envelope (2009), J. Cell Sci., 122, 1970-1978.
[Zhang 2008b] Zhang, P.; OLoughlin, L.; Brindley, D.N.; Reue, K. Regulation of lipin-1 gene expression by glucocorticoids during adipogenesis (2008), J. Lipid Res., 49, 1519-1528.
[Reue 2009] Reue, K.; Dwyer, J.R. Lipin proteins and metabolic homeostasis (2009), J. Lipid Res., 50 Suppl, S109-S114.
[Brindley 2009b] Brindley, D.N.; Pilquil, C. Lipid phosphate phosphatases and signaling (2009), J. Lipid Res., 50 Suppl, S225-S230.
[Wang 2010] Wang, Q.; Ji, C.; Huang, J.; Yang, F.; Zhang, H.; Liu, L.; Yin, J. The mRNA of lipin1 and its isoforms are differently expressed in the longissimus dorsi muscle of obese and lean pigs (2010), Mol. Biol. Rep., 38, 319-325.
[Humtsoe 2010] Humtsoe, J.O.; Liu, M.; Malik, A.B.; Wary, K.K. Lipid phosphate phosphatase 3 stabilization of beta-catenin induces endothelial cell migration and formation of branching point structures (2010), Mol. Cell. Biol., 30, 1593-1606.
[Kim 2010] Kim, H.B.; Kumar, A.; Wang, L.; Liu, G.H.; Keller, S.R.; Lawrence, J.C.; Finck, B.N.; Harris, T.E. Lipin 1 represses NFATc4 transcriptional activity in adipocytes to inhibit secretion of inflammatory factors (2010), Mol. Cell. Biol., 30, 3126-3139.
[Liu 2009] Liu, G.H.; Gerace, L. Sumoylation regulates nuclear localization of lipin-1alpha in neuronal cells (2009), PLoS ONE, 4, e7031.
[Nakamura 2009] Nakamura, Y.; Koizumi, R.; Shui, G.; Shimojima, M.; Wenk, M.R.; Ito, T.; Ohta, H. Arabidopsis lipins mediate eukaryotic pathway of lipid metabolism and cope critically with phosphate starvation (2009), Proc. Natl. Acad. Sci. USA, 106, 20978-20983.
[Siniossoglou 2009] Siniossoglou, S. Lipins, lipids and nuclear envelope structure (2009), Traffic, 10, 1181-1187.
[Bou Khalil 2010] Bou Khalil, M.; Blais, A.; Figeys, D.; Yao, Z. Lipin - The bridge between hepatic glycerolipid biosynthesis and lipoprotein metabolism (2010), Biochim. Biophys. Acta, 1801, 1249-1259.
[Renault 2010] Renault, A.D.; Kunwar, P.S.; Lehmann, R. Lipid phosphate phosphatase activity regulates dispersal and bilateral sorting of embryonic germ cells in Drosophila (2010), Development, 137, 1815-1823.
[Wang 2011] Wang, H.; Zhang, J.; Qiu, W.; Han, G.S.; Carman, G.M.; Adeli, K. Lipin-1gamma isoform is a novel lipid droplet-associated protein highly expressed in the brain (2011), FEBS Lett., 585, 1979-1984.
[Fakas 2011] Fakas, S.; Qiu, Y.; Dixon, J.L.; Han, G.S.; Ruggles, K.V.; Garbarino, J.; Sturley, S.L.; Carman, G.M. Phosphatidate phosphatase activity plays key role in protection against fatty acid-induced toxicity in yeast (2011), J. Biol. Chem., 286, 29074-29085.
[Ren 2010] Ren, H.; Federico, L.; Huang, H.; Sunkara, M.; Drennan, T.; Frohman, M.; Smyth, S.; Morris, A. A phosphatidic acid binding/nuclear localization motif determines lipin1 function in lipid metabolism and adipogenesis (2010), Mol. Biol. Cell, 21, 3171-3181.
[Chatterjee 2011] Chatterjee, I.; Humtsoe, J.O.; Kohler, E.E.; Sorio, C.; Wary, K.K. Lipid phosphate phosphatase-3 regulates tumor growth via beta-catenin and Cyclin-D1 signaling (2011), Mol. Cancer, 10, 51.
[Paradis 2011] Paradis, S.; Villasuso, A.L.; Aguayo, S.S.; Maldiney, R.; Habricot, Y.; Zalejski, C.; Machado, E.; Sotta, B.; Miginiac, E.; Jeannette, E. Arabidopsis thaliana lipid phosphate phosphatase 2 is involved in abscisic acid signalling in leaves (2011), Plant Physiol. Biochem., 49, 357-362.
[Eastmond 2011] Eastmond, P.J.; Quettier, A.L.; Kroon, J.T.; Craddock, C.; Adams, N.; Slabas, A.R. A phosphatidate phosphatase double mutant provides a new insight into plant membrane lipid homeostasis (2011), Plant Signal. Behav., 6, 526-527.
[Karanasios 2010] Karanasios, E.; Han, G.S.; Xu, Z.; Carman, G.M.; Siniossoglou, S. A phosphorylation-regulated amphipathic helix controls the membrane translocation and function of the yeast phosphatidate phosphatase (2010), Proc. Natl. Acad. Sci. USA, 107, 17539-17544.
[Choi 2012] Choi, H.S.; Su, W.M.; Han, G.S.; Plote, D.; Xu, Z.; Carman, G.M. Pho85p-Pho80p phosphorylation of yeast Pah1p phosphatidate phosphatase regulates its activity, location, abundance, and function in lipid metabolism (2012), J. Biol. Chem., 287, 11290-11301.
[Kok 2014] Kok, B.P.; Skene-Arnold, T.D.; Ling, J.; Benesch, M.G.; Dewald, J.; Harris, T.E.; Holmes, C.F.; Brindley, D.N. Conserved residues in the N terminus of lipin-1 are required for binding to protein phosphatase-1c, nuclear translocation, and phosphatidate phosphatase activity (2014), J. Biol. Chem., 289, 10876-10886.
[Comba 2013] Comba, S.; Menendez-Bravo, S.; Arabolaza, A.; Gramajo, H. Identification and physiological characterization of phosphatidic acid phosphatase enzymes involved in triacylglycerol biosynthesis in Streptomyces coelicolor (2013), Microb. Cell Fact., 12, 0009.
[Carman 2018] Carman, G.M.; Han, G.S. Phosphatidate phosphatase regulates membrane phospholipid synthesis via phosphatidylserine synthase (2018), Adv. Biol. Regul., 67, 49-58 .
[Busnelli 2018] Busnelli, M.; Manzini, S.; Parolini, C.; Escalante-Alcalde, D.; Chiesa, G. Lipid phosphate phosphatase 3 in vascular pathophysiology (2018), Atherosclerosis, 271, 156-165 .
[Wang 2019] Wang, W.; Xin, J.; Yang, X.; Lam, S.; Shui, G.; Wang, Y.; Huang, X. Lipid-gene regulatory network reveals coregulations of triacylglycerol with phosphatidylinositol/lysophosphatidylinositol and with hexosyl-ceramide (2019), Biochim. Biophys. Acta, 1864, 168-180 .
[Touat-Hamici 2016] Touat-Hamici, Z.; Weidmann, H.; Blum, Y.; Proust, C.; Durand, H.; Iannacci, F.; Codoni, V.; Gaignard, P.; Therond, P.; Civelek, M.; Karabina, S.A.; Lusis, A.J.; Cambien, F.; Ninio, E. Role of lipid phosphate phosphatase 3 in human aortic endothelial cell function (2016), Cardiovasc. Res., 112, 702-713 .
[Mu 2019] Mu, C.; Pan, C.; Han, Q.; Liu, Q.; Wang, Y.; Sang, J. Phosphatidate phosphatase Pah1 has a role in the hyphal growth and virulence of Candida albicans (2019), Fungal Genet. Biol., 124, 47-58 .
[Jin 2015] Jin, H.H.; Jiang, J.G. Phosphatidic acid phosphatase and diacylglycerol acyltransferase potential targets for metabolic engineering of microorganism oil (2015), J. Agric. Food Chem., 63, 3067-3077 .
[Carman 2009b] Carman, G.M.; Han, G.S. Phosphatidic acid phosphatase, a key enzyme in the regulation of lipid synthesis (2009), J. Biol. Chem., 284, 2593-2597 .
[Han 2017] Han, G.S.; Carman, G.M. Yeast PAH1-encoded phosphatidate phosphatase controls the expression of CHO1-encoded phosphatidylserine synthase for membrane phospholipid synthesis (2017), J. Biol. Chem., 292, 13230-13242 .
[Park 2017] Park, Y.; Han, G.S.; Carman, G.M. A conserved tryptophan within the WRDPLVDID domain of yeast Pah1 phosphatidate phosphatase is required for its in vivo function in lipid metabolism (2017), J. Biol. Chem., 292, 19580-19589 .
[Carman 2019a] Carman, G.M. Discoveries of the phosphatidate phosphatase genes in yeast published in the Journal of Biological Chemistry (2019), J. Biol. Chem., 294, 1681-1689 .
[Pillai 2017] Pillai, A.N.; Shukla, S.; Gautam, S.; Rahaman, A. Small phosphatidate phosphatase (TtPAH2) of Tetrahymena complements respiratory function and not membrane biogenesis function of yeast PAH1 (2017), J. Biosci., 42, 613-621 .
[Carman 2019b] Carman, G.M.; Han, G.S. Fat-regulating phosphatidic acid phosphatase a review of its roles and regulation in lipid homeostasis (2019), J. Lipid Res., 60, 2-6 .
[Nakano 2015] Nakano, M.; Yoshioka, H.; Ohnishi, K.; Hikichi, Y.; Kiba, A. Cell death-inducing stresses are required for defense activation in DS1-phosphatidic acid phosphatase-silenced Nicotiana benthamiana (2015), J. Plant Physiol., 184, 15-19 .
[Craddock 2015] Craddock, C.P.; Adams, N.; Bryant, F.M.; Kurup, S.; Eastmond, P.J. Phosphatidic acid phosphohydrolase regulates phosphatidylcholine biosynthesis in Arabidopsis by phosphatidic acid-mediated activation of CTP phosphocholine cytidylyltransferase activity (2015), Plant Cell, 27, 1251-1264 .
[Guo 2015] Guo, A.; Cai, J.; Luo, X.; Zhang, S.; Hou, J.; Li, H.; Cai, X. Cloning and characterization of three Eimeria tenella lipid phosphate phosphatases (2015), PLoS ONE, 10, e122736 .
[Federico 2018] Federico, L.; Yang, L.; Brandon, J.; Panchatcharam, M.; Ren, H.; Mueller, P.; Sunkara, M.; Escalante-Alcalde, D.; Morris, A.J.; Smyth, S.S. Lipid phosphate phosphatase 3 regulates adipocyte sphingolipid synthesis, but not developmental adipogenesis or diet-induced obesity in mice (2018), PLoS ONE, 13, e0198063 .
[Mingorance 2018] Mingorance, L.; Castro, V.; Avila-Perez, G.; Calvo, G.; Rodriguez, M.J.; Carrascosa, J.L.; Perez-Del-Pulgar, S.; Forns, X.; Gastaminza, P. Host phosphatidic acid phosphatase lipin1 is rate limiting for functional hepatitis C virus replicase complex formation (2018), PLoS Pathog., 14, e1007284 .
[Hardman 2017] Hardman, D.; McFalls, D.; Fakas, S. Characterization of phosphatidic acid phosphatase activity in the oleaginous yeast Yarrowia lipolytica and its role in lipid biosynthesis (2017), Yeast, 34, 83-91 .
[Hardman 2018] Hardman, D.; Ukey, R.; Fakas, S. Phosphatidate phosphatase activity is induced during lipogenesis in the oleaginous yeast Yarrowia lipolytica (2018), Yeast, 35, 619-625 .